Curated chemical-gene interactions, Comparative Toxicogenomics Database
Organism: Mesocricetus auratus

Interactions in context:
- Diclofenac inhibits the reaction [TNF protein results in increased abundance of the compound] (PMID 19691487)
- TNF protein results in increased abundance of the compound (PMID 19691487)

Compound: 6-Ketoprostaglandin F1 alpha (MeSH D015121)
